Signed pathway graph from BioCarta. Organism: Homo sapiens.

IGF-1/IGF-1R is a complex of IGF1R, IGF1
IGF-1/IGF-1R activates or gives rise to (+) PI3K
IL-3R-alpha/Colony stimulating factor 2 receptor beta/IL-3 is a complex of IL-3R, IL3
IL-3R-alpha/Colony stimulating factor 2 receptor beta/IL-3 activates or gives rise to (+) PI3K
SCF/SCF-R is a complex of KIT, KITLG
SCF/SCF-R activates or gives rise to (+) PI3K
PIP2 activates or gives rise to (+) PIP3
Wortmannin activates or gives rise to (+) PI3K
PI3K activates or gives rise to (+) PIP3
ceramide inhibits (-) PIP3
PIP3 activates or gives rise to (+) PDPK1
PDPK1 activates or gives rise to (+) AKT1
AKT1 activates or gives rise to (+) BAD
coleonol activates or gives rise to (+) ADCY1
ADCY1 activates or gives rise to (+) cAMP
cAMP activates or gives rise to (+) PKA
PKA activates or gives rise to (+) BAD
BCL2L1 is released or formed from BAD/BCL-XL
BCL-XL/BAX is a complex of BAX, BCL2L1
BAD/BCL-XL is a complex of BCL2L1, BAD
BAD/BCL-XL promotes (+) apoptosis (process)
BAD is released or formed from PKA, AKT1, BAD/BCL-XL, BAD/BCL-2
BAD/14-3-3 is a complex of YWHAH, BAD
BAD/BCL-2 is a complex of BCL2, BAD
BAD/BCL-2 promotes (+) apoptosis (process)
BCL2 is released or formed from BAD/BCL-2

Genes (13): ADCY1, AKT1, BAD, BAX, BCL2, BCL2L1, IGF1, IGF1R, IL3, KIT, KITLG, PDPK1, YWHAH

Pathway: regulation of bad phosphorylation